Organism: Neisseria meningitidis serogroup C / serotype 2a (strain ATCC 700532 / DSM 15464 / FAM18)

Sub-pathway: oxaloacetate from (S)-malate (quinone route)
Step 1 of 1: Probable malate:quinone oxidoreductase, gene mqo (NMC2076), UniProt A1KWH2, EC 1.1.5.4
  (S)-malate + a quinone = a quinol + oxaloacetate [RHEA:46012]
  Cofactors: FAD
  Evidence for the pathway: by sequence model

Sub-pathway: succinate from succinyl-CoA (ligase route)
Step 1 of 1: Succinate--CoA ligase [ADP-forming] subunit beta, gene sucC (NMC0935), UniProt A1KTM6, EC 6.2.1.5
  succinyl-CoA + ADP + phosphate => succinate + ATP + CoA [RHEA:17661]
  succinyl-CoA + GDP + phosphate => GTP + succinate + CoA [RHEA:22120]
  Cofactors: Mg(2+)
  Function: Succinyl-CoA synthetase functions in the citric acid cycle (TCA), coupling the hydrolysis of succinyl-CoA to the synthesis of either ATP or GTP and thus represents the only step of substrate-level phosphorylation in the TCA. The beta subunit provides nucleotide specificity of the enzyme and binds the substrate succinate, while the binding sites for coenzyme A and phosphate are found in the alpha subunit.
  Evidence for the pathway: by sequence model

Pathway: tricarboxylic acid cycle (carbohydrate metabolism) in Neisseria meningitidis serogroup C / serotype 2a (strain ATCC 700532 / DSM 15464 / FAM18).
